Reactions of a pathway with the enzymes measured for them
1. H2O + 6-Phospho-beta-D-glucosyl-(1,4)-D-glucose <-> D-Glucose 6-phosphate + D-Glucose
2. D-Xylose + 1,4-beta-D-Xylan <-> H2O + 1,4-beta-D-Xylan
   endo-1,4-beta-xylanase (EC 3.2.1.8): Bacillus circulans xlnA (P09850); Bacillus subtilis xynA (P18429), xylB (Q45VU1), Q84F88; Bacillus thermodenitrificans; Cellvibrio japonicus xyn11A (Q59674); Geobacillus stearothermophilus P40943; Neurospora crassa; Scheffersomyces stipitis; Thermobifida fusca
   inhibitors (-): Co2+; Cu2+; Hg2+; Ni2+
3. H2O + D-Glucoside <-> alpha-D-Glucose + ROH
4. NADP+ + CDP-3,6-dideoxy-D-glucose <-> H+ + NADPH + CDP-4-dehydro-3,6-dideoxy-D-glucose
5. CDP-3,6-dideoxy-D-glucose <-> CDP-3,6-dideoxy-D-mannose
6. H2O + alpha,alpha-Trehalose <-> 2 D-Glucose
   alpha,alpha-trehalase (EC 3.2.1.28): Metacordyceps brittlebankisoides Q6UDD8; Metarhizium anisopliae Q6UDD9, Q6UDE0, ntl1 (Q9HDE9); Metarhizium flavoviride
   alpha-glucosidase (EC 3.2.1.20): Bacillus sp.; Thermus thermophilus TT_C0107 (Q72LF2)
   activators (+): Ca2+
7. Glucose 6-phosphate <-> D-Fructose 6-phosphate
   glucose-6-phosphate isomerase (EC 5.3.1.9): Mus musculus Gpi (P06745); Ustilago maydis
8. UDPglucuronate <-> CO2 + UDP-D-xylose
   UDP-glucuronate decarboxylase (EC 4.1.1.35): Arabidopsis thaliana UXS1 (Q8VZC0), UXS3 (Q9FIE8); Cryptococcus neoformans UXS1 (Q96V00); Oryza sativa Os01g0315800 (Q75PK7), UXS-3 (Q8W3J0); Triticum aestivum
   carboxy-lyases (EC 4.1.1): Lemna minor
   inhibitors (-): NADP+; TDP; UDP; UTP; dTTP
   cofactors: NAD+
9. H2O + Starch <-> Starch + Dextrin
   alpha-amylase (EC 3.2.1.1): Glycine max LOC100792499 (F9W2W3); Lactobacillus amylovorus Q48502; Lactobacillus plantarum O06915
   cofactors: Ca2+
10. H2O + 1,3-beta-D-Glucan <-> D-Glucose + 1,3-beta-D-Glucan
   glucan 1,3-beta-glucosidase (EC 3.2.1.58): Hordeum vulgare
   licheninase (EC 3.2.1.73): Bacillus amyloliquefaciens xylB (Q45VU1), Q84F88
11. H2O + Starch <-> alpha-D-Glucose + Starch
   alpha-glucosidase (EC 3.2.1.20): Oryctolagus cuniculus; Paecilomyces lilacinus
12. H2O + 1,3-beta-D-Glucan <-> alpha-D-Glucose + 1,3-beta-D-Glucan

Pathway: Starch and sucrose metabolism (SABIO-RK).